epoxysqualene biosynthesis

Organisms with evidence: Stigmatella aurantiaca, Saccharomyces cerevisiae, Nannocystis exedens, Methylosphaera hansonii, Methylococcus capsulatus, Homo sapiens, Gemmata obscuriglobus, Zea mays, Arabidopsis thaliana, Panax ginseng, Panax notoginseng, Zea mays
Source: PlantCyc 17.0

Steps:
1. 2 (2E,6E)-farnesyl pyrophosphate => presqualene pyrophosphate + pyrophosphate (EC 2.5.1.103; RXN-12263)
   enzyme: Glyma.11G112000 [Glycine max], encoded by Glyma.11G112000
   enzyme: Glyma.12G038200 [Glycine max], encoded by Glyma.12G038200
   enzyme: squalene synthase [Arabidopsis thaliana], encoded by SQS1 (AT4G34640); evidence: PMID 7892265, 9363754. Note: Squalene synthase (SQS) is an endoplasmic reticulum enzyme that converts two molecules of farnesyl diphosphate into squalene. It is a bifunctional enzyme that catalyzes i) the condensation of two farnesyl diphosphate molecules into a presqualene diphosphate intermediate, then ii) the reductive rearrangement of this intermediate into squalene in the presence of NADPH and Mg2+. In Arabidopsis SQS has two isoforms: SQS1 and SQS2, which are organized in tandem array.
   enzyme: squalene synthase [Panax ginseng], encoded by PSS; evidence: PMID 15356323. Note: A cDNA clone was isolated from ginseng leaf. The cDNA was recombinantly expressed in transgenic plants and the molecular weight of the protein was determined at 47.0 kDa. The protein was shown to catalyze the conversion of farnesyl diphosphate to squalene.
   enzyme: squalene synthase [Arabidopsis thaliana], encoded by SQS2 (AT4G34650); evidence: PMID 9363754. Note: Squalene synthase (SQS) is an endoplasmic reticulum enzyme that converts two molecules of farnesyl diphosphate into squalene. It is a bifunctional enzyme that catalyzes i) the condensation of two farnesyl diphosphate molecules into a presqualene diphosphate intermediate, then ii) the reductive rearrangement of this intermediate into squalene in the presence of NADPH and Mg2+. In Arabidopsis SQS has two isoforms: SQS1 and SQS2, which are organized in tandem array. SQS2 is highly homologous to SQS1.
2. presqualene pyrophosphate + NAD(P)H + H+ => squalene + NAD(P)+ + pyrophosphate (EC 2.5.1.21; RXN66-281)
   enzyme: Glyma.11G112000 [Glycine max], encoded by Glyma.11G112000
   enzyme: Glyma.12G038200 [Glycine max], encoded by Glyma.12G038200
   enzyme: squalene synthase [Botryococcus braunii], encoded by SS; evidence: PMID 10620354. Note: A cDNA clone was isolated Botryococcus braunii.This cDNA encoded a enzyme of 461 amino acids with homology 52% identity with Nicotiana tabacum, 51% with Arabidopsis thaliana, 48%. Expression in E.coli showed a increase in the levels of bacterial SS enzyme activity and no C30 botryococcene synthase activity.
   enzyme: squalene synthase [Arabidopsis thaliana], encoded by SQS1 (AT4G34640); evidence: PMID 7892265, 9363754. Note: Squalene synthase (SQS) is an endoplasmic reticulum enzyme that converts two molecules of farnesyl diphosphate into squalene. It is a bifunctional enzyme that catalyzes i) the condensation of two farnesyl diphosphate molecules into a presqualene diphosphate intermediate, then ii) the reductive rearrangement of this intermediate into squalene in the presence of NADPH and Mg2+. In Arabidopsis SQS has two isoforms: SQS1 and SQS2, which are organized in tandem array.
   enzyme: squalene synthase [Panax ginseng], encoded by PSS; evidence: PMID 15356323. Note: A cDNA clone was isolated from ginseng leaf. The cDNA was recombinantly expressed in transgenic plants and the molecular weight of the protein was determined at 47.0 kDa. The protein was shown to catalyze the conversion of farnesyl diphosphate to squalene.
   enzyme: squalene synthase [Arabidopsis thaliana], encoded by SQS2 (AT4G34650); evidence: PMID 9363754. Note: Squalene synthase (SQS) is an endoplasmic reticulum enzyme that converts two molecules of farnesyl diphosphate into squalene. It is a bifunctional enzyme that catalyzes i) the condensation of two farnesyl diphosphate molecules into a presqualene diphosphate intermediate, then ii) the reductive rearrangement of this intermediate into squalene in the presence of NADPH and Mg2+. In Arabidopsis SQS has two isoforms: SQS1 and SQS2, which are organized in tandem array. SQS2 is highly homologous to SQS1.
3. squalene + dioxygen + a reduced [NADPH-hemoprotein reductase] => (3S)-2,3-epoxy-2,3-dihydrosqualene + H2O + an oxidized [NADPH-hemoprotein reductase] (EC 1.14.14.17; SQUALENE-MONOOXYGENASE-RXN)
   enzyme: squalene epoxidase [Arabidopsis thaliana], encoded by SQE2 (AT2G22830), SQE1 (AT1G58440), SQE3 (AT4G37760); evidence: PMID 17426032. Note: There are six putative squalene epoxidase genes in the Arabidopsis genome, SQE1 (At1g58440), SQE2 (At2g22830), SQE3 (At4g37760), SQE4 (At5g24140), SQE5 (At5g24150) and SQE6 (At5g24160). Only three of them, SQE1, SQE2 and SQE3, were able to complement a yeast mutant.
   enzyme: squalene monooxygenase [Arabidopsis thaliana], encoded by SQE1 (AT1G58440); evidence: PMID 17426032. Note: There are six putative squalene epoxidase genes in the Arabidopsis genome, SQE1 (At1g58440), SQE2 (At2g22830), SQE3 (At4g37760), SQE4 (At5g24140), SQE5 (At5g24150) and SQE6 (At5g24160). Only three of them, SQE1, SQE2 and SQE3, were able to complement a yeast mutant.
   enzyme: squalene epoxidase [Panax notoginseng], encoded by SE; evidence: PMID 17852349. Note: A cDNA clone was isolated from ginseng Panax notoginseng root. The nucleotide sequence contains 1611 nucleotides and encodes 537 amino acid residues and the molecular weight of the protein was determined at 59.14 kDa. The protein was shown to catalyze the conversion of squalene to 2, 3-epoxysqualene which is one of the rate limiting steps in ginseng/saponin biosynthetic pathway.

Genes (10): Glyma.11G112000, Glyma.12G038200, SQS1, PSS, SQS2, SS, SQE2, SQE1, SQE3, SE

Identifier: PWY-5670
Pathway class: Triterpenoid Biosynthesis; Fatty Acid and Lipid Biosynthesis
Part of: superpathway of ergosterol biosynthesis II; plant sterol biosynthesis II; cholesterol biosynthesis I
Linked pathways: (2E,6E)-farnesyl pyrophosphate -> trans, trans-farnesyl pyrophosphate biosynthesis
Expected taxonomic range: Planctomycetota; Pseudomonadota; Eukaryota
References: PMID 3515096, 15200015, 4332649, 9522471, 9988781, 12519197, 14660793, 10802170, 17928701

Summary:
squalene is a naturally occurring polyprenyl compound primarily known for its key role as an intermediate in sterol biosynthesis. The name originates from the scientific name for the shark (Squalus spp.), since shark liver oil is considered the richest source of squalene. However, squalene is abundant in many plant oils, including olive oil, palm oil, wheat-germ oil, amaranth oil, and rice bran oil. Squalene is structurally similar to β-carotene, and is produced in two steps from two molecules of (2E,6E)-farnesyl pyrophosphate which are joined and reduced by the enzyme farnesyl-pyrophosphate farnesyltransferase. After its biosynthesis, squalene can be transported to other areas of the body for incorporation into tissues (in humans, about 60 percent of dietary squalene is absorbed and transported in serum to be distributed ubiquitously in different tissues, with the greatest concentration in the skin [PMID 9988781]) or it can be further metabolized by the enzyme squalene monooxygenase, generating (3S)-2,3-epoxy-2,3-dihydrosqualene. The fate of (3S)-2,3-epoxy-2,3-dihydrosqualene is different in different organisms. In animals and fungi it is substrate for lanosterol synthase, an enzyme that generates lanosterol, a main gateway for the synthesis of all other sterols in these organisms, including cholesterol (see cholesterol biosynthesis I). In plants (3S)-2,3-epoxy-2,3-dihydrosqualene is processed by cycloartenol synthase, which generates cycloartenol. This compound is then converted to many different sterol compounds (see phytosterol biosynthesis (plants)). Sterol biosynthesis by prokaryotic organisms is very rare. However, steroid precursors including lanosterol and cycloartenol were isolated from several prokaryotes, including Stigmatella aurantiaca [PMID 12519197], Nannocystis exedens, Gemmata obscuriglobus [PMID 14660793] and Methylosphaera hansonii [PMID 10802170]. In addtions, genes encoding the enzymes sqalene epoxidase and lanosterol synthase have been cloned from Methylococcus capsulatus [PMID 17928701].
